microRNA: hsa-miR-2682-3p
Species: Mus musculus
Database: miRTarBase
Content: experimentally tested microRNA to target interactions; genes are those of the organism named

Weak evidence from HITS-CLIP聽, PMID 24038734 (1):
Ptbp1
